# Pre-pro-B cells
Organism: Homo sapiens
Source: CellTypist, cell subtype

Members (7):
CALB2, CTAG2, IL7R, OR2A25, RAG1, VPREB1, ZCCHC7